iWFL_1372: genome-scale metabolic model of Escherichia coli W
A model in the BiGG Models knowledgebase.

The model has 2782 reactions, 1973 metabolites and 1371 genes. Metabolites by compartment: cytosol 1114, periplasm 474, extracellular space 385.

Subsystems (reactions, genes):
- Extracellular exchange: 384, 0
- Transport, Inner Membrane: 326, 242
- Transport, Outer Membrane Porin: 271, 10
- Glycerophospholipid Metabolism: 246, 24
- Cofactor and Prosthetic Group Biosynthesis: 228, 190
- Alternate Carbon Metabolism: 199, 181
- Nucleotide Salvage Pathway: 140, 77
- Cell Envelope Biosynthesis: 132, 49
- Inorganic Ion Transport and Metabolism: 117, 79
- Lipopolysaccharide Biosynthesis / Recycling: 56, 43
- Membrane Lipid Metabolism: 52, 15
- Oxidative Phosphorylation: 49, 90
- Transport, Outer Membrane: 46, 26
- Arginine and Proline Metabolism: 41, 41
- Murein Recycling: 38, 29
- Unassigned: 27, 37
- Purine and Pyrimidine Biosynthesis: 26, 23
- Tyrosine, Tryptophan, and Phenylalanine Metabolism: 23, 24
- tRNA Charging: 22, 24
- Glycolysis/Gluconeogenesis: 22, 33
- Transport Outer Membrane Porin: 21, 5
- Threonine and Lysine Metabolism: 19, 19
- Reactions with no subsystem: 19, 12
- Valine, Leucine, and Isoleucine Metabolism: 16, 15
- Aromatic Acid Breakdown: 16, 16
- Murein Biosynthesis: 15, 10
- Transport: 15, 13
- Cysteine Metabolism: 14, 25
- Citric Acid Cycle: 14, 21
- Methionine Metabolism: 14, 13
- Glycine and Serine Metabolism: 14, 15
- Nitrogen Metabolism: 13, 16
- Pentose Phosphate Pathway: 12, 12
- Pyruvate Metabolism: 11, 32
- Alanine and Aspartate Metabolism: 10, 13
- Histidine Metabolism: 10, 9
- Methylglyoxal Metabolism: 9, 8
- Folate Metabolism: 9, 10
- 4 hydroxyphenylacetate catabolism: 9, 8
- Lipopolysaccharide Biosynthesis,  Recycling: 9, 5
- Anaplerotic Reactions: 8, 10
- Transport Inner Membrane: 8, 8
- Intracellular demand: 7, 0
- Transport; Inner Membrane: 7, 0
- Glutamate Metabolism: 5, 9
- Exchange: 5, 6
- Biomass and maintenance functions: 4, 2
- Glyoxylate Metabolism: 4, 4
- Alternate Carbon source: 4, 6
- Lysine Metabolism: 3, 3
- penicillin breakdown: 3, 4
- Lipopolysaccharide Biosynthesis Recycling: 2, 6
- Alternate Carbon metabolism: 1, 2
- Transport Outer Membrane: 1, 4
- Histidine metabolism: 1, 0
- Translation: 1, 1
- Tyrosine metabolism: 1, 1
- Tryptophan metabolism: 1, 1
- Phenylalanine Metabolism: 1, 5
- purine metabolism: 1, 1

Biomass reaction E. coli biomass objective function (iJO1366) - WT - with 53.95 GAM estimate: 0.000223 10-Formyltetrahydrofolate [cytosol] + 0.000223 2-Demethylmenaquinol 8 [cytosol] + 2.5e-05 [2Fe-2S] iron-sulfur cluster [cytosol] + 0.000248 [4Fe-4S] iron-sulfur cluster [cytosol] + 0.000223 5-Methyltetrahydrofolate [cytosol] + 0.000279 Acetyl-CoA [cytosol] + 0.000223 Adenosylcobalamin [cytosol] + 0.499149 L-Alanine [cytosol] + 0.000223 S-Adenosyl-L-methionine [cytosol] + 0.28742 L-Arginine [cytosol] + 0.234232 L-Asparagine [cytosol] + 0.234232 L-Aspartate [cytosol] + 54.12 ATP [cytosol] + 0.000116 Bis-molybdopterin guanine dinucleotide [cytosol] + 2e-06 Biotin [cytosol] + 0.004952 Calcium [cytosol] + 0.000223 Chorismate [cytosol] + 0.004952 Chloride [cytosol] + 0.002944 Cardiolipin (tetrahexadecanoyl, n-C16:0) [periplasm] + 0.00229 Cardiolipin (tetrahexadec-9-enoyl, n-C16:1) [periplasm] + 0.00118 Cardiolipin (tetraoctadec-11-enoyl, n-C18:1) [periplasm] + 0.000168 Coenzyme A [cytosol] + 2.4e-05 Co2+ [cytosol] + 0.008151 Core oligosaccharide lipid A [extracellular space] + 0.129799 CTP [cytosol] + 0.000674 Copper [cytosol] + 0.088988 L-Cysteine [cytosol] + 0.024805 DATP [cytosol] + 0.025612 DCTP [cytosol] + 0.025612 DGTP [cytosol] + 0.024805 DTTP [cytosol] + 0.000223 Enterochelin [cytosol] + 0.000223 Flavin adenine dinucleotide oxidized [cytosol] + 0.006388 Fe2+ [cytosol] + 0.007428 Iron (Fe3+) [cytosol] + 0.255712 L-Glutamine [cytosol] + 0.255712 L-Glutamate [cytosol] + 0.595297 Glycine [cytosol] + 0.154187 Glycogen [cytosol] + 0.000223 Reduced glutathione [cytosol] + 0.209121 GTP [cytosol] + 48.7529 H2O [cytosol] + 0.000223 Heme O [cytosol] + 0.092056 L-Histidine [cytosol] + 0.282306 L-Isoleucine [cytosol] + 0.18569 Potassium [cytosol] + 0.437778 L-Leucine [cytosol] + 3e-06 Lipoate (protein bound) [cytosol] + 0.333448 L-Lysine [cytosol] + 3.1e-05 Malonyl CoA [cytosol] + 0.149336 L-Methionine [cytosol] + 0.008253 Magnesium [cytosol] + 0.000223 5,10-Methylenetetrahydrofolate [cytosol] + 0.000658 Manganese [cytosol] + 7e-06 Molybdate [cytosol] + 7e-06 Molybdopterin cytosine dinucleotide [cytosol] + 7e-06 Molybdopterin guanine dinucleotide [cytosol] + 0.000223 Menaquinol 8 [cytosol] + 0.001345 Two linked disacharide tripeptide murein units (uncrosslinked, middle of chain) [periplasm] + 0.000605 Two disacharide linked murein units, tripeptide crosslinked tetrapeptide (A2pm->D-ala) (middle of chain) [periplasm] + 0.005381 Two linked disacharide tetrapeptide murein units (uncrosslinked, middle of chain) [periplasm] + 0.005448 Two disacharide linked murein units, tetrapeptide corsslinked tetrapeptide (A2pm->D-ala) (middle of chain) [periplasm] + 0.000673 Three disacharide linked murein units (tetrapeptide crosslinked tetrapeptide (A2pm->D-ala) & tetrapeptide corsslinked tetrapeptide (A2pm->D-ala)) (middle of chain) [periplasm] + 0.001787 Nicotinamide adenine dinucleotide [cytosol] + 4.5e-05 Nicotinamide adenine dinucleotide - reduced [cytosol] + 0.000112 Nicotinamide adenine dinucleotide phosphate [cytosol] + 0.000335 Nicotinamide adenine dinucleotide phosphate - reduced [cytosol] + 0.012379 Ammonium [cytosol] + 0.000307 Nickel [cytosol] + 0.012366 Phosphatidylethanolamine (dihexadecanoyl, n-C16:0) [cytosol] + 0.031798 Phosphatidylethanolamine (dihexadecanoyl, n-C16:0) [periplasm] + 0.009618 Phosphatidylethanolamine (dihexadec-9enoyl, n-C16:1) [cytosol] + 0.024732 Phosphatidylethanolamine (dihexadec-9enoyl, n-C16:1) [periplasm] + 0.004957 Phosphatidylethanolamine (dioctadec-11-enoyl, n-C18:1) [cytosol] + 0.012747 Phosphatidylethanolamine (dioctadec-11-enoyl, n-C18:1) [periplasm] + 0.005707 Phosphatidylglycerol (dihexadecanoyl, n-C16:0) [cytosol] + 0.004892 Phosphatidylglycerol (dihexadecanoyl, n-C16:0) [periplasm] + 0.004439 Phosphatidylglycerol (dihexadec-9-enoyl, n-C16:1) [cytosol] + 0.003805 Phosphatidylglycerol (dihexadec-9-enoyl, n-C16:1) [periplasm] + 0.002288 Phosphatidylglycerol (dioctadec-11-enoyl, n-C18:1) [cytosol] + 0.001961 Phosphatidylglycerol (dioctadec-11-enoyl, n-C18:1) [periplasm] + 0.180021 L-Phenylalanine [cytosol] + 0.000223 Protoheme [cytosol] + 0.214798 L-Proline [cytosol] + 0.03327 Putrescine [cytosol] + 0.000223 Pyridoxal 5'-phosphate [cytosol] + 0.000223 Ubiquinol-8 [cytosol] + 0.000223 Riboflavin [cytosol] + 0.209684 L-Serine [cytosol] + 0.000223 Siroheme [cytosol] + 0.004126 Sulfate [cytosol] + 0.006744 Spermidine [cytosol] + 9.8e-05 Succinyl-CoA [cytosol] + 0.000223 5,6,7,8-Tetrahydrofolate [cytosol] + 0.000223 Thiamine diphosphate [cytosol] + 0.246506 L-Threonine [cytosol] + 0.055234 L-Tryptophan [cytosol] + 0.133993 L-Tyrosine [cytosol] + 5.5e-05 Undecaprenyl diphosphate [cytosol] + 0.140101 UTP [cytosol] + 0.411184 L-Valine [cytosol] + 0.000324 Zinc [cytosol] => 53.95 ADP [cytosol] + 53.95 H+ [cytosol] + 53.9459 Phosphate [cytosol] + 0.749831 Diphosphate [cytosol]

Biomass reaction E. coli biomass objective function (iJO1366) - core - with 53.95 GAM estimate: 0.000223 10-Formyltetrahydrofolate [cytosol] + 2.6e-05 [2Fe-2S] iron-sulfur cluster [cytosol] + 0.000223 2-Octaprenyl-6-hydroxyphenol [cytosol] + 0.00026 [4Fe-4S] iron-sulfur cluster [cytosol] + 0.513689 L-Alanine [cytosol] + 0.000223 S-Adenosyl-L-methionine [cytosol] + 0.295792 L-Arginine [cytosol] + 0.241055 L-Asparagine [cytosol] + 0.241055 L-Aspartate [cytosol] + 54.1248 ATP [cytosol] + 0.000122 Bis-molybdopterin guanine dinucleotide [cytosol] + 2e-06 Biotin [cytosol] + 0.005205 Calcium [cytosol] + 0.005205 Chloride [cytosol] + 0.000576 Coenzyme A [cytosol] + 2.5e-05 Co2+ [cytosol] + 0.133508 CTP [cytosol] + 0.000709 Copper [cytosol] + 0.09158 L-Cysteine [cytosol] + 0.026166 DATP [cytosol] + 0.027017 DCTP [cytosol] + 0.027017 DGTP [cytosol] + 0.026166 DTTP [cytosol] + 0.000223 Flavin adenine dinucleotide oxidized [cytosol] + 0.006715 Fe2+ [cytosol] + 0.007808 Iron (Fe3+) [cytosol] + 0.26316 L-Glutamine [cytosol] + 0.26316 L-Glutamate [cytosol] + 0.612638 Glycine [cytosol] + 0.215096 GTP [cytosol] + 48.6015 H2O [cytosol] + 0.094738 L-Histidine [cytosol] + 0.290529 L-Isoleucine [cytosol] + 0.195193 Potassium [cytosol] + 0.019456 KDO(2)-lipid IV(A) [extracellular space] + 0.450531 L-Leucine [cytosol] + 0.343161 L-Lysine [cytosol] + 0.153686 L-Methionine [cytosol] + 0.008675 Magnesium [cytosol] + 0.000223 5,10-Methylenetetrahydrofolate [cytosol] + 0.000691 Manganese [cytosol] + 7e-06 Molybdate [cytosol] + 0.013894 Two disacharide linked murein units, pentapeptide crosslinked tetrapeptide (A2pm->D-ala) (middle of chain) [periplasm] + 0.001831 Nicotinamide adenine dinucleotide [cytosol] + 0.000447 Nicotinamide adenine dinucleotide phosphate [cytosol] + 0.013013 Ammonium [cytosol] + 0.000323 Nickel [cytosol] + 0.017868 Phosphatidylethanolamine (dihexadecanoyl, n-C16:0) [cytosol] + 0.045946 Phosphatidylethanolamine (dihexadecanoyl, n-C16:0) [periplasm] + 0.054154 Phosphatidylethanolamine (dihexadec-9enoyl, n-C16:1) [cytosol] + 0.02106 Phosphatidylethanolamine (dihexadec-9enoyl, n-C16:1) [periplasm] + 0.185265 L-Phenylalanine [cytosol] + 0.000223 Protoheme [cytosol] + 0.221055 L-Proline [cytosol] + 0.000223 Pyridoxal 5'-phosphate [cytosol] + 0.000223 Riboflavin [cytosol] + 0.215792 L-Serine [cytosol] + 0.000223 Siroheme [cytosol] + 0.004338 Sulfate [cytosol] + 0.000223 5,6,7,8-Tetrahydrofolate [cytosol] + 0.000223 Thiamine diphosphate [cytosol] + 0.253687 L-Threonine [cytosol] + 0.056843 L-Tryptophan [cytosol] + 0.137896 L-Tyrosine [cytosol] + 5.5e-05 Undecaprenyl diphosphate [cytosol] + 0.144104 UTP [cytosol] + 0.423162 L-Valine [cytosol] + 0.000341 Zinc [cytosol] => 53.95 ADP [cytosol] + 53.95 H+ [cytosol] + 53.9457 Phosphate [cytosol] + 0.773903 Diphosphate [cytosol]